Source: MetaCyc pathway diagram

Processes:
1. UDP-α-D-glucose + quercetin => quercetin-3-glucoside + UDP + H+
   catalysed by: quercetin-O-glucosyltransferase; flavonol 3-O-glucosyltransferase (inhibited by UDP); quercetin-3-O-glucosyltransferase; flavonol 3-O-glucosyltransferase; flavonol 3-O-glucosyltransferase (inhibited by 5,5'-dithio-bis-2-nitrobenzoate, Fe2+, tetranitromethane, N-bromosuccinimide, Cu2+, diethylpyrocarbonate, 2,4-dinitrobenzenesulfonyl chloride, diacetyl, UDP, 1-fluoro-2,4-dinitrobenzene, Zn2+); hydroxybenzoate UDP-glucosyltransferase / quercetin UDP-glucosyltransferase; flavonoid 3-O-glucosyltransferase; AT4g01070
2. UDP-α-D-glucose + quercetin-3-glucoside => quercetin-3-gentiobioside + UDP
   catalysed by: curcumin glucoside 1,6-glucosyltransferase (needs or is activated by (-)-methyl jasmonate); flavonoid glucoside 1,6-glucosyltransferase (needs or is activated by (-)-methyl jasmonate)
3. UDP-β-L-rhamnose + quercetin-3-gentiobioside => UDP + quercetin 3-O-gentiobioside-7-O-rhamnoside + H+
   catalysed by: flavonol 7-O-rhamnosyltransferase
4. quercetin-3-glucoside + UDP-α-D-glucose => quercetin 3-O-sophoroside + UDP
   catalysed by: flavonol 3-O-glucoside glucosyltransferase (inhibited by UDP)
5. quercetin 3-O-sophoroside + UDP-β-L-rhamnose => UDP + quercetin 3-O-rhamnosyl(1->2)glucoside-7-O-rhamnoside + H+
   catalysed by: flavonol 7-O-rhamnosyltransferase
6. quercetin-3-glucoside + UDP-α-D-glucose => UDP + quercetin 3,7-O-diglucoside
   catalysed by: quercetin-7-O-glucosyltransferase; quercetin-O-glucosyltransferase; flavonol 3-O-glucosyltransferase
7. UDP-α-D-glucose + quercetin-3-glucoside => quercetin 3,5-O-diglucoside + UDP
8. UDP-β-L-rhamnose + quercetin => H+ + quercetin 3-O-rhamnoside + UDP
   catalysed by: flavonol-3-O-rhamnosyltransferase
9. quercetin 3-O-rhamnoside + UDP-α-D-glucose => UDP + quercetin 3-O-rhamnoside-7-O-glucoside
   catalysed by: UDP-glucose:flavonol-3-O-glycoside-7-O-glucosyltransferase
10. UDP-β-L-rhamnose + quercetin 3-O-rhamnoside => UDP + H+ + quercetin-3-rhamnoside-7-rhamnoside
   catalysed by: flavonol 7-O-rhamnosyltransferase
11. UDP-β-L-rhamnose + quercetin-3-glucoside => quercetin-3-O-glucoside-7-O-rhamnoside + UDP
   catalysed by: flavonol 7-O-rhamnosyltransferase
12. quercetin + UDP-α-D-glucose => quercetin 7-O-glucoside + H+ + UDP
   catalysed by: quercetin-O-glucosyltransferase; flavonol 7-O-glucosyltransferase (needs or is activated by potassium cyanide, Mg2+, Ca2+) (inhibited by Hg2+, Cu2+, Co2+, p-hydroxymercuribenzoate, N-ethylmaleimide, Fe2+); flavonol 7-O-glucosyltransferase / abscisic acid glucosyltransferase; flavonol 7O-glucosyltransferase; flavonol 3-O-glucosyltransferase

Pathway name: quercetin glycoside biosynthesis (Arabidopsis)

Identifier: PWY-5321
